Phosphopantothenoylcysteine decarboxylase (gene PPCDC, UniProt Q96CD2, HMDBP03116, locus 15q24.2); also called CoaC, PPC-DC

Organism: Homo sapiens
EC: 4.1.1.36
General function: Involved in catalytic activity
Specific function: Necessary for the biosynthesis of coenzyme A. Catalyzes the decarboxylation of 4-phosphopantothenoylcysteine to form 4'-phosphopantotheine.
Domains: Flavoprotein (PF02441)

Reactions:
N-((R)-4'-phosphopantothenoyl)-L-cysteine = Pantetheine 4'-phosphate + CO(2) (experimental data)
reaction R03269 (experimental data)

Pathways:
coenzyme A biosynthesis; Pantothenate and CoA Biosynthesis (SMP00027); Pantothenate and CoA biosynthesis (map00770)

Associated metabolites:
4'-Phosphopantothenoylcysteine; Pantetheine 4'-phosphate; Flavin mononucleotide (PMID 10592235); Carbon dioxide

Gene Ontology:
Biological process: coenzyme biosynthetic process; pantothenate metabolic process; coenzyme A biosynthetic process
Cellular component: cytosol
Function: catalytic activity
Molecular function: phosphopantothenoylcysteine decarboxylase activity

References:
PMID 14702039, PMID 15489334, PMID 12975309, PMID 16572171, PMID 11923312, PMID 15581364, PMID 14501115